Gluconeogenesis in Hamiltonella defensa subsp. Acyrthosiphon pisum (strain 5AT)

Class: Carbohydrate biosynthesis

Member: Phosphoenolpyruvate carboxykinase (ATP), gene pckA (HDEF_0382), UniProt C4K3J5, EC 4.1.1.49
  oxaloacetate + ATP = phosphoenolpyruvate + ADP + CO2 [RHEA:18617]
  Cofactors: Mn(2+)
  Location: Cytoplasm
  Evidence for the pathway: by sequence model
Member: Glucose-6-phosphate isomerase, gene pgi (HDEF_0049), UniProt C4K8I7, EC 5.3.1.9
  alpha-D-glucose 6-phosphate = beta-D-fructose 6-phosphate [RHEA:11816]
  Location: Cytoplasm
  Evidence for the pathway: by sequence model
